40S ribosomal protein S27 (gene RPS27, UniProt P42677, HMDBP08171, locus 1q21); also called MPS-1, Metallopan-stimulin 1

Organism: Homo sapiens
General function: Involved in structural constituent of ribosome
Domains: Ribosomal_S27e (PF01667)

Associated metabolites:
Cyclic AMP

Gene Ontology:
Component: cell part; ribosome; ribonucleoprotein complex; macromolecular complex; intracellular
Function: structural constituent of ribosome; structural molecule activity
Process: translation; metabolic process; biosynthetic process; cellular macromolecule biosynthetic process; macromolecule biosynthetic process

References:
PMID 15489334, PMID 19608861, PMID 18669648, PMID 18691976, PMID 19369195, PMID 17081983, PMID 18083107, PMID 19534553, PMID 8706699, PMID 11875025, PMID 9582194, PMID 8407955, PMID 8908372